E3 SUMO ligase (RANBP2) complex
Organism: Homo sapiens
Complex Portal accession: CPX-4747
Also called: RanBP2/RanGAP1/Ubc9 complex; RanBP2 E3 SUMO ligase
Assembly: Heterotrimer

SUMOylated E3 ligase complex that takes part in the termination of CRM1-mediated export by facilitating the hydrolysis of GTP by RAN (P62826), resulting in export complex disassembly. The subunit RANBP2/NUP358 links the E3 ligase complex to the Nuclear Pore Complex (CPX-873). SUMOylation, mediated by the enzymatic activity of RANBP2, might play a role in the directionality of nucleo-cytoplasmic transport through the nuclear pore.

Properties: RANBP2's interaction with RANGAP1 depends on post-translational modification of the C-terminal tail domain of RANGAP1 with the ubiquitin-related modifier SUMO, supplied by the SUMOylated E2 ligase UBE2I. The latter forms a molecular glue between SUMOylated RANGAP1 and the internal repeat (IR) region of RANBP2.

Gene Ontology: nuclear pore (GO:0005643); SUMO ligase complex (GO:0106068); SUMO ligase activity (GO:0061665); nuclear export (GO:0051168); protein sumoylation (GO:0016925)

Components:
1. RANGAP1 (Ran GTPase-activating protein 1, UniProt P46060), 1 copy
2. RANBP2 (E3 SUMO-protein ligase RanBP2, UniProt P49792), 1 copy
3. UBE2I (SUMO-conjugating enzyme UBC9, UniProt P63279), 1 copy

PDB structures: 5FQ2, 2GRO, 2GRN, 2GRQ, 2GRP, 2GRR, 2PE6
Evidence: physical interaction evidence used in manual assertion (ECO:0000353); wwpdb:3UIP
References: PMID 22464730, PMID 27160050, PMID 22194619